Candidate Homo sapiens genes, from OCR of the figure and alias matching: MIR4435-2HG, DSP, IQGAP3, CDCA5, CTNNB1, SMAD2, MTOR, CDH1, CDH2, SNAI1, MMP9

Caption: LncRNA MIR4435-2HG is involved in signaling pathways for cancer progression. MIR4435-2HG promotes c-Myc, and cyclin D expression through inhibition of DSP or direct activation of Wnt/β-catenin signaling (blue arrow). MIR4435-2HG acts as a sponge to absorb miR-2467-3p, promoting IQGAP3 expression and activating the Ras/Raf/MEK/ERK signaling pathway (black arrow). Additionally, MIR4435-2HG increases the levels of p38 and JNK proteins (black arrow). By sponge-absorbing miR-2467-3p, MIR4435-2HG enhances CDCA5 expression, activates the PI3K/AKT/mTOR signaling pathway, and promotes SNAI1 expression (red arrow). Moreover, Fusobacterium nucleatum may enhance the competitive binding of MIR4435-2HG with miR-296-5p, leading to upregulation of AKT protein (red arrow). MIR4435-2HG promotes TGF-β expression, activates SMAD2, increases N-cadherin, MMP9 and vimentin expression, while inhibiting E-cadherin expression (orange arrow)
Paper: Biological Roles and Pathogenic Mechanisms of LncRNA MIR4435-2HG in Cancer: A Comprehensive Review. Zhou Chen, et al. Curr Issues Mol Biol. 2023 Nov;45(11). PMC10670187, F1
Pathway figure: LncRNA MIR4435-2HG is involved in signaling pathways for cancer progression
